Pathway figure: Upregulation of melanogenesis by SOX9
Paper: Signaling Pathways in Melanogenesis. Stacey A. N. D’Mello, et al. Int J Mol Sci. 2016 Jul;17(7):1144. PMC4964517, F4
Candidate Homo sapiens genes, from OCR of the figure and alias matching: SOX9, MITF, DCT
Candidate Mus musculus genes, from OCR of the figure and alias matching: Sox9, Mitf, Dct

Caption: Upregulation of melanogenesis by SOX9. cAMP is elevated following UVB radiation and expression of α-MSH. α-MSH activates the PKA pathway to phosphorylate CREB and upregulate SOX9. Activated CREB and SOX9 induce MITF gene expression. MITF upregulation induces TYR expression leading to induction of melanogenesis. UVB irradiation upregulates SOX9 and activates the MITF promoter followed by TYRP2 induction.
